An enzyme

Reaction:
  Hydrolysis of an N6-acetyl-lysine residue of a histone to yield a deacetylated histone

The enzyme described above: histone deacetylase
EC 3.5.1.98
Class: Hydrolases > Acting on carbon-nitrogen bonds, other than peptide bonds > In linear amides
Systematic name: histone amidohydrolase
Also called: HDAC

Comment:
  A class of enzymes that remove acetyl groups from N6-acetyl-lysine residues on a histone. The reaction of this enzyme is opposite to that of EC 2.3.1.48, histone acetyltransferase. Histone deacetylases (HDACs) can be organized into three classes, HDAC1, HDAC2 and HDAC3, depending on sequence similarity and domain organization. Histone acetylation plays an important role in regulation of gene expression. In eukaryotes, HDACs play a key role in the regulation of transcription and cell proliferation [4]. May be identical to EC 3.5.1.17, acyl-lysine deacylase.

Orthologs:
  histone deacetylase HOS1 (HOS1, K11482): budding yeast HOS1
  histone deacetylase 1/2 (HDAC1_2, K06067): human HDAC1, HDAC2; budding yeast RPD3; Arabidopsis hda17, hda10, HDA9, HD1, HDA7, HDA6
  histone deacetylase HOS2 (HOS2, K11483): budding yeast HOS2
  histone deacetylase 9 (HDAC9, K11409): human HDAC9
  histone deacetylase 6 (HDAC6, K11407): human HDAC6; budding yeast HDA1; Arabidopsis HDA18
  histone deacetylase 3 (HDAC3, K11404): human HDAC3
  histone deacetylase 7 (HDAC7, K11408): human HDAC7
  histone deacetylase 11 (HDAC11, K11418): human HDAC11; Arabidopsis HDA2
  histone deacetylase 4/5 (HDAC4_5, K11406): human HDAC5, HDAC4; Arabidopsis HDA05
  histone deacetylase 10 (HDAC10, K18671): human HDAC10
  histone deacetylase 8 (HDAC8, K11405): human HDAC8
  histone deacetylase HOS3 (HOS3, K11484): budding yeast HOS3

History:
  EC 3.5.1.98 created 2008

References:
  Krieger DE et al. Chemical studies of histone acetylation. Substrate specificity of a histone deacetylase from calf thymus nuclei. J Biol Chem 249:332-4 (1974) PMID:4855628
  Sanchez del Pino MM et al. Properties of the yeast nuclear histone deacetylase. Biochem J 303 ( Pt 3):723-9 (1994) PMID:7980438
  Ouaissi M and Ouaissi A. Histone deacetylase enzymes as potential drug targets in cancer and parasitic diseases. J Biomed Biotechnol 2006:13474 (2006) PMID:16883049
  Song YM et al. Cloning, expression, and biochemical characterization of a new histone deacetylase-like protein from Thermus caldophilus GK24. Biochem Biophys Res Commun 361:55-61 (2007) PMID:17632079
  Finnin MS et al. Structures of a histone deacetylase homologue bound to the TSA and SAHA inhibitors. Nature 401:188-93 (1999) PMID:10490031
  Phiel CJ et al. Histone deacetylase is a direct target of valproic acid, a potent anticonvulsant, mood stabilizer, and teratogen. J Biol Chem 276:36734-41 (2001) PMID:11473107
  de Ruijter AJ et al. Histone deacetylases (HDACs): characterization of the classical HDAC family. Biochem J 370:737-49 (2003) PMID:12429021
